S-(2-succino)-L-cysteine (cpd38350) in ModelSEED biochemistry

formula C7H9NO6S, charge -2; SMILES [NH3+][C@@H](CSC(CC(=O)[O-])C(=O)[O-])C(=O)[O-]; InChIKey XPKKFTKCRVIDAG-WUCPZUCCSA-L

Synonyms: S-(2-succinyl)-L-cysteine

MetaCyc CPD8J2-27; ChEBI 143133

Formed in:
- L-Cysteine + Fumarate => S-(2-succino)-L-cysteine (rxn55413)
Consumed in:
- Acetyl-CoA + S-(2-succino)-L-cysteine <=> CoA + H+ + N-acetyl-S-(2-succino)-L-cysteine (rxn55055)